Selenoamino acid metabolism in Arabidopsis thaliana
Subsystem of OptFlux repository model AraGEM, a genome-scale metabolic model of Arabidopsis thaliana. It holds 14 reactions and 29 genes.

1. methionine S-methyltransferase (gb|AAD49574.1), EC 2.1.1.12
   S-Adenosyl-L-methionine + Selenomethionine => S-Adenosyl-L-homocysteine + Se-Methylselenomethionine  (cytosol)
   Genes: MMT [AT5G49810]

2. methionyl-tRNA synthetase / methionine--tRNA ligase / MetRS (cpMetRS), EC 6.1.1.10
   ATP_c + Selenomethionine + tRNA(Met)_c => AMP_c + Pyrophosphate_c + Selenomethionyl-tRNA(Met)  (cytosol)
   Genes: OVA1 [AT3G55400] or AT4G13780

3. sulfate adenylyltransferase 3 / ATP-sulfurylase 3 (APS3), EC 2.7.7.4
   ATP_c + Selenate <=> Pyrophosphate_c + Adenylylselenate  (cytosol)
   Genes: APS3 [AT4G14680] or APS4 [AT5G43780]

4. Adenylyl sulfate kinase 1 (AKN1), EC 2.7.1.25
   ATP_c + Adenylylselenate => ADP_c + 3'-Phosphoadenylylselenate  (cytosol)
   Genes: APK4 [AT5G67520]

5. gamma-glutamyltranspeptidase family protein, EC 2.3.2.2
   (5-L-Glutamyl)-peptide + Se-Methylselenocysteine => Peptide + gamma-Glutamyl-Se-methylselenocysteine  (cytosol)
   Genes: GGT1 [AT4G39640]

6. sulphite reductase, EC 1.8.7.1
   Selenite + Reduced ferredoxin + H2O_c => Selenide + Oxidized ferredoxin + H2O_c  (cytosol)
   Genes: SIR [AT5G04590]

7. S-adenosylmethionine synthetase 1 (SAM1), EC 2.5.1.6
   ATP_c + Selenomethionine + H2O_c => Orthophosphate_c + Pyrophosphate_c + Se-Adenosylselenomethionine  (cytosol)
   Genes: MAT3 [AT2G36880] or MTO3 [AT3G17390]

8. protein arginine N-methyltransferase family protein, EC 2.1.1.-
   R + Se-Adenosylselenomethionine => CH3-R + Se-Adenosylselenohomocysteine  (cytosol)
   Genes: AT1G50000 or PRMT1A [AT2G19670] or DIM1A [AT2G47420] or AT3G13180 or PRMT6 [AT3G20020] or AT3G27180 or PRMT7 [AT4G16570] or PRMT11 [AT4G29510] or AT5G57300 or DIM1B [AT5G66360]

9. adenosylhomocysteinase, putative / S-adenosyl-L-homocysteine hydrolase, putative / AdoHcyase, putative, EC 3.3.1.1
   Se-Adenosylselenohomocysteine + H2O_c => Adenosine + Selenohomocysteine  (cytosol)
   Genes: SAHH2 [AT3G23810]

10. cystathionine beta-lyase, chloroplast / beta-cystathionase / cysteine lyase (CBL), EC 4.4.1.8
   Selenocystathionine + H2O_c => Selenohomocysteine + NH3_c + Pyruvate_c  (cytosol)

11. pyridoxal-5'-phosphate-dependent enzyme, beta family protein, EC 2.5.1.47
   O-Acetyl-L-serine + Selenide => Selenocysteine + Acetate_c  (cytosol)
   Genes: AT1G55880 or OASB [AT2G43750] or CS26 [AT3G03630] or CYSD1 [AT3G04940] or OASA2 [AT3G22460] or CYSC1 [AT3G61440] or DES1 [AT5G28030]

12. cystathionine gamma-synthase, chloroplast / O-succinylhomoserine (Thiol)-lyase (CGS), EC 2.5.1.48
   O-Phosphorylhomoserine + Selenocysteine => Selenocystathionine + Orthophosphate_c  (cytosol)
   Genes: MTO1 [AT3G01120]

13. cystathionine gamma-synthase, chloroplast / O-succinylhomoserine (Thiol)-lyase (CGS), EC 2.5.1.48
   O-Acetylhomoserine + Selenocysteine => Selenocystathionine + Acetate_c  (cytosol)
   Genes: MTO1 [AT3G01120]

14. cystathionine gamma-synthase, chloroplast / O-succinylhomoserine (Thiol)-lyase (CGS), EC 2.5.1.48
   O-Succinylhomoserine + Selenocysteine => Selenocystathionine + Succinate_c  (cytosol)
   Genes: MTO1 [AT3G01120]